MHO1 (SGD:S000003768)
GO-CAM causal activity model. Organism: Saccharomyces cerevisiae S288C.

Annotated activities:
- MHO1 has no recorded molecular function [no data found: GO_REF:0000015]
- MHO1 has no recorded biological process [no data found: GO_REF:0000015]
Other statements:
- MHO1 (located in cytoplasm) [high throughput direct assay: PMID 14562095]
- MHO1 (located in nucleus) [high throughput direct assay: PMID 14562095]